guanylyl cyclase-activating protein 1
Type: peptide

Targets:
Guanylyl cyclase-E [GUCY2D] (activator, activation; human)
Guanylyl cyclase-F [GUCY2F] (activator, activation; human)